Automatic matches of the figure's words to Homo sapiens gene names (unchecked): WNT3, WNT5A, WNT1, CASP2, WNT2, WNT9A, WNT10A, WNT7A, WNT4, CASP4, WNT9B, NOTCH2, CASP3, CASP12, WNT6, CASP1, CASP9, WNT7B, CASP14, CASP8, WNT8B, NOTCH3, WNT5B, NOTCH1, WNT16, CASP5, NOTCH4, TP53, WNT3A, EGFR, CASP6, CASP10, WNT8A, WNT10B, WNT11, WNT2B, CASP7

Caption: Tumor suppressive Notch signaling involved in the tumorigenesis of CSCC. Inactivation of Notch signaling contributes to CSCC. SFK, Src family tyrosine kinases; EGFR, Epidermal growth factor receptor. The signaling pathway components and their connections are described in detail in section 2.4 ‘Molecular mechanism of Notch in CSCC’.
Paper: Does Notch play a tumor suppressor role across diverse squamous cell carcinomas?. Min Zhang, et al. Cancer Med. 2016 Aug;5(8):2048-2060. PMC4884632, F2
Pathway figure: Tumor suppressive Notch signaling involved in the tumorigenesis of CSCC
